Cops2: innate immunity interactions
Curated in InnateDB. Organism: Mus musculus.

- CUL1 interacts with Cops2 (physical association). affinity chromatography technology, fibroblast, embryonic fibroblast cell line, PMID 11337588